Causal activity model. Organism: Mus musculus.

1. activity of Pax6 [PMID 38155679]
   is causally upstream of or within visual perception [PMID 38155679]
2. activity of Rs1 [PMID 38155679]
   is causally upstream of or within visual perception [PMID 38155679]
3. activity of Bbs10 [PMID 38155679]
   is causally upstream of or within visual perception [PMID 38155679]
4. activity of Bbs1 [PMID 38155679]
   is causally upstream of or within visual perception [PMID 38155679]

Gene products: Bbs1, Bbs10, Pax6, Rs1

Model: Bbs10, Bbs1, Rs1, Pax6 mouse PMID:38155679